# CK2

Organism: Homo sapiens
Source: iPTMnet

Substrates (phosphorylation sites) (69):
- ABCF1 (ATP binding cassette subfamily F member 1): S109 (UniProt); S140 (UniProt); PMID 17081983
- ANP32A (acidic nuclear phosphoprotein 32 family member A): S158 (UniProt); S204 (UniProt); PMID 15287743
- APP (amyloid beta precursor protein): S198 (UniProt); PMID 8999878
- ATF4 (activating transcription factor 4): S215 (UniProt); PMID 23123191
- ATG16L1 (autophagy related 16 like 1): S139 (UniProt); PMID 26083323
- BCAM (basal cell adhesion molecule (Lutheran blood group)): S598 (UniProt); PMID 15975931
- BIRC5 (baculoviral IAP repeat containing 5): T48 (UniProt); PMID 21252625
- BRD4 (bromodomain containing 4): S484 (UniProt); S488 (UniProt); S492 (UniProt); S494 (UniProt); S498 (UniProt); S499 (UniProt); S503 (UniProt); PMID 23317504
- C1R (complement C1r): S206 (UniProt); PMID 8635594
- CCAR2 (cell cycle and apoptosis regulator 2): T454 (UniProt); PMID 22735644
- CDC34 (cell division cycle 34, ubiquitin conjugating enzyme): S203 (UniProt); S222 (UniProt); S231 (UniProt); S236 (UniProt); T233 (UniProt); PMID 11546811
- COL17A1 (collagen type XVII alpha 1 chain): S544 (UniProt); PMID 17545155
- CTNNA1 (catenin alpha 1): S641 (UniProt); PMID 16807684
- DEK (DEK proto-oncogene): S159 (UniProt); S201 (UniProt); S204 (UniProt); S243 (UniProt); S244 (UniProt); S251 (UniProt); S287 (UniProt); S288 (UniProt); S296 (UniProt); S301 (UniProt); S303 (UniProt); S306 (UniProt); S307 (UniProt); S32 (UniProt); T199 (UniProt); T289 (UniProt); T290 (UniProt); PMID 15199154
- EEF1D (eukaryotic translation elongation factor 1 delta): S162 (UniProt); PMID 16807684
- ESR1 (estrogen receptor 1): S167 (UniProt); PMID 7838153
- FMR1 (fragile X messenger ribonucleoprotein 1): S500 (UniProt); PMID 12446764
- FNIP1 (folliculin interacting protein 1): S939 (UniProt); S941 (UniProt); S946 (UniProt); S948 (UniProt); PMID 30699359
- FURIN (furin, paired basic amino acid cleaving enzyme): S773 (UniProt); S775 (UniProt); PMID 8846780
- GGA1 (golgi associated, gamma adaptin ear containing, ARF binding protein 1): S355 (UniProt); PMID 12060753
- GMNN (geminin DNA replication inhibitor): S184 (UniProt); PMID 22615398
- GPI (glucose-6-phosphate isomerase): S185 (UniProt); PMID 11004567
- GYS1 (glycogen synthase 1): S657 (UniProt); PMID 35690592
- HDAC1 (histone deacetylase 1): S421 (UniProt); S423 (UniProt); PMID 11602581
- HSF1 (heat shock transcription factor 1): T142 (UniProt); PMID 12659875
- HTATSF1 (HIV-1 Tat specific factor 1): S748 (UniProt); PMID 35597237
- KMT2A (lysine methyltransferase 2A): S136 (UniProt); S142 (UniProt); PMID 29997176
- MDC1 (mediator of DNA damage checkpoint 1): S168 (UniProt); S196 (UniProt); S329 (UniProt); T331 (UniProt); PMID 17081983, 23891287, 19690332
- MYCN (MYCN proto-oncogene, bHLH transcription factor): S261 (UniProt); S263 (UniProt); PMID 1425701
- NFKBIA (NFKB inhibitor alpha): S283 (UniProt); S288 (UniProt); S293 (UniProt); T291 (UniProt); T299 (UniProt); PMID 8622692, 8657113
- NFKBIB (NFKB inhibitor beta): S313 (UniProt); S315 (UniProt); PMID 8887627
- NPHP1 (nephrocystin 1): S121 (UniProt); S123 (UniProt); S126 (UniProt); PMID 16308564
- NRF1 (nuclear respiratory factor 1): S39 (UniProt); S44 (UniProt); S46 (UniProt); S47 (UniProt); S52 (UniProt); PMID 9228045
- PIN4 (peptidylprolyl cis/trans isomerase, NIMA-interacting 4): S19 (UniProt); PMID 12860119
- PML (PML nuclear body scaffold): S565 (UniProt); PMID 22406621
- POGZ (pogo transposable element derived with ZNF domain): S1392 (UniProt); S1396 (UniProt); PMID 24275569, 29997176
- PSME3IP1 (proteasome activator subunit 3 interacting protein 1): S222 (UniProt); S228 (UniProt); PMID 29934401
- PTEN (phosphatase and tensin homolog): S370 (UniProt); S380 (UniProt); S385 (UniProt); T382 (UniProt); T383 (UniProt); PMID 11035045
- RAD51 (RAD51 recombinase): T13 (UniProt); PMID 22325354
- RAD9A (RAD9 checkpoint clamp component A): S341 (UniProt); S387 (UniProt); PMID 12709442
- RELA (RELA proto-oncogene, NF-kB subunit): S529 (UniProt); PMID 10938077
- RIGI (RNA sensor RIG-I): S854 (UniProt); S855 (UniProt); T770 (UniProt); PMID 21068236
- RNF7 (ring finger protein 7): T10 (UniProt); PMID 12748192
- RNPS1 (RNA binding protein with serine rich domain 1): S53 (UniProt); PMID 15684395
- SERPINF1 (serpin family F member 1): S114 (UniProt); S24 (UniProt); PMID 15374885
- SLBP (stem-loop histone mRNA binding protein): T61 (UniProt); PMID 12588979
- SLC39A7 (solute carrier family 39 member 7): S275 (UniProt); S276 (UniProt); PMID 20068231
- SLITRK1 (SLIT and NTRK like family member 1): S695 (UniProt); PMID 19640509
- SNAI1 (snail family transcriptional repressor 1): S92 (UniProt); PMID 19923321
- SNCA (synuclein alpha): S129 (UniProt); PMID 10617630
- SNCB (synuclein beta): S118 (UniProt); PMID 10852916
- SNCG (synuclein gamma): S124 (UniProt); PMID 10852916
- SRPK1 (SRSF protein kinase 1): S51 (UniProt); S555 (UniProt); PMID 12565829
- SSB (small RNA binding exonuclease protection factor La): S366 (UniProt); PMID 17081983
- SSRP1 (structure specific recognition protein 1): S510 (UniProt); S688 (UniProt); PMID 15659405
- STARD10 (StAR related lipid transfer domain containing 10): S284 (UniProt); PMID 17561512
- TELO2 (telomere maintenance 2): S485 (UniProt); PMID 23263282
- TNFAIP1 (TNF alpha induced protein 1): S280 (UniProt); PMID 18669648
- TOP1 (DNA topoisomerase I): S506 (UniProt); PMID 23185622
- TOP2A (DNA topoisomerase II alpha): S1469 (UniProt); PMID 10942766
- TP53 (tumor protein p53): S392 (UniProt); PMID 10884347
- TTI1 (TELO2 interacting protein 1): S828 (UniProt); PMID 23186163
- UBE2R2 (ubiquitin conjugating enzyme E2 R2): S233 (UniProt); PMID 12037680
- UNC119 (unc-119 lipid binding chaperone): S37 (UniProt); S39 (UniProt); S41 (UniProt); PMID 31696965
- USH1G (USH1 protein network component sans): S422 (UniProt); PMID 24608321
- VTN (vitronectin): T69 (UniProt); T76 (UniProt); PMID 9733784
- WAS (WASP actin nucleation promoting factor): S483 (UniProt); S484 (UniProt); PMID 12769847
- XRCC4 (X-ray repair cross complementing 4): T233 (UniProt); PMID 15385968
- YY1 (YY1 transcription factor): S118 (UniProt); PMID 19690332
